EC 3.1.3.60: phosphoenolpyruvate phosphatase

Reaction catalysed:
- phosphoenolpyruvate + H2O = pyruvate + phosphate
Comments:
- Also acts, more slowly, on a wide range of other monophosphates.
Class: Hydrolases (EC 3.-.-.-) > Acting on ester bonds (EC 3.1.-.-) > Phosphoric monoester hydrolases (EC 3.1.3.-)
Rhea reactions: phosphoenolpyruvate + H2O = pyruvate + phosphate (RHEA:19997)
Cofactors recorded on its proteins: Mn(2+) (1), Co(2+) (1), Fe(2+) (1)

Swiss-Prot proteins (2 in 2 organisms):
- Allium cepa (Onion): ACPEPP (Q93WP4)
- Deinococcus radiodurans (strain ATCC 13939 / DSM 20539 / JCM 16871 / CCUG 27074 / LMG 4051 / NBRC 15346 / NCIMB 9279 / VKM B-1422 / R1): DR_1281 (Q9RUV0)
